Organism: Prochlorococcus marinus (strain MIT 9211)

Sub-pathway: L-tryptophan from chorismate
Step 2 of 5: Anthranilate phosphoribosyltransferase, gene trpD (P9211_06921), UniProt A9B9W1, EC 2.4.2.18
  N-(5-phospho-beta-D-ribosyl)anthranilate + diphosphate = 5-phospho-alpha-D-ribose 1-diphosphate + anthranilate [RHEA:11768]
  Cofactors: Mg(2+)
  Function: Catalyzes the transfer of the phosphoribosyl group of 5-phosphorylribose-1-pyrophosphate (PRPP) to anthranilate to yield N-(5'-phosphoribosyl)-anthranilate (PRA).
  Evidence for the pathway: by sequence model
Step 4 of 5: Indole-3-glycerol phosphate synthase, gene trpC (P9211_13441), UniProt A9BBR3, EC 4.1.1.48
  1-(2-carboxyphenylamino)-1-deoxy-D-ribulose 5-phosphate + H(+) = (1S,2R)-1-C-(indol-3-yl)glycerol 3-phosphate + CO2 + H2O [RHEA:23476]
  Evidence for the pathway: by sequence model
Step 5 of 5: Tryptophan synthase beta chain, gene trpB (P9211_01811), UniProt A9BD24, EC 4.2.1.20
  (1S,2R)-1-C-(indol-3-yl)glycerol 3-phosphate + L-serine = D-glyceraldehyde 3-phosphate + L-tryptophan + H2O [RHEA:10532]
  Cofactors: pyridoxal 5'-phosphate
  Function: The beta subunit is responsible for the synthesis of L-tryptophan from indole and L-serine.
  Evidence for the pathway: by sequence model

Pathway: L-tryptophan biosynthesis (amino-acid biosynthesis) in Prochlorococcus marinus (strain MIT 9211).
